# TPP regulon

Organism: Pasteurella multocida subsp. multocida str. Pm70
Source: RegPrecise 3
Regulator type: RNA regulatory element
Size: 7 genes in 2 operons
Method: comparative genomics reconstruction; positions are relative to the first gene's start codon

Regulated operons:
Operon thiB-thiP-thiQ
  Element: ACTCTTAGTCGGGGT... at -129 (score 62.1)
  thiB (PM0376): Thiamin ABC transporter, substrate-binding component
  thiP (PM0377): Thiamin ABC transporter, transmembrane component
  thiQ (PM0378): Thiamin ABC transporter, ATPase component
Operon thiZ-thiX-tenA-thiY
  Element: TGCACTTTAGTCGGG... at -185 (score 63)
  thiZ (PM1266): Hydroxymethylpyrimidine ABC transporter, ATPase component
  thiX (PM1265): Hydroxymethylpyrimidine ABC transporter, transmembrane component
  tenA (PM1264): Thiaminase II (EC 3.5.99.2)
  thiY (PM1263): Hydroxymethylpyrimidine ABC transporter, substrate-binding component

Biological process: Thiamine biosynthesis
Effector: Thiamine pyrophosphate
Regulator family: RF00059
Regulog: TPP - Pasteurellales
